Pathway: tRNA-queuosine biosynthesis
Organism: Aliivibrio fischeri (strain MJ11) (Vibrio fischeri)

Class: tRNA modification

Member: S-adenosylmethionine:tRNA ribosyltransferase-isomerase, gene queA (VFMJ11_2104), UniProt B5F9Y4, EC 2.4.99.17
  7-aminomethyl-7-carbaguanosine(34) in tRNA + S-adenosyl-L-methionine = epoxyqueuosine(34) in tRNA + adenine + L-methionine + 2 H(+) [RHEA:32155]
  Location: Cytoplasm
  Evidence for the pathway: by sequence model
Member: NADPH-dependent 7-cyano-7-deazaguanine reductase, gene queF (VFMJ11_0612), UniProt B5FAU1, EC 1.7.1.13
  7-aminomethyl-7-carbaguanine + 2 NADP(+) = 7-cyano-7-carbaguanine + 2 NADPH + 3 H(+) [RHEA:13409]
  Location: Cytoplasm
  Function: Catalyzes the NADPH-dependent reduction of 7-cyano-7-deazaguanine (preQ0) to 7-aminomethyl-7-deazaguanine (preQ1).
  Evidence for the pathway: by sequence model
Member: Queuine tRNA-ribosyltransferase, gene tgt (VFMJ11_2103), UniProt B5F9Y3, EC 2.4.2.29
  7-aminomethyl-7-carbaguanine + guanosine(34) in tRNA = 7-aminomethyl-7-carbaguanosine(34) in tRNA + guanine [RHEA:24104]
  Cofactors: Zn(2+)
  Function: Catalyzes the base-exchange of a guanine (G) residue with the queuine precursor 7-aminomethyl-7-deazaguanine (PreQ1) at position 34 (anticodon wobble position) in tRNAs with GU(N) anticodons (tRNA-Asp, -Asn, -His and -Tyr). Catalysis occurs through a double-displacement mechanism. The nucleophile active site attacks the C1' of nucleotide 34 to detach the guanine base from the RNA, forming a covalent enzyme-RNA intermediate. The proton acceptor active site deprotonates the incoming PreQ1, allowing a nucleophilic attack on the C1' of the ribose to form the product. After dissociation, two additional enzymatic reactions on the tRNA convert PreQ1 to queuine (Q), resulting in the hypermodified nucleoside queuosine (7-(((4,5-cis-dihydroxy-2-cyclopenten-1-yl)amino)methyl)-7-deazaguanosine).
  Evidence for the pathway: by sequence model
